Relations of Homo sapiens DPEP1 in Comparative Toxicogenomics Database, through Pathway Commons

DPEP1 is affected by benzo[a]pyrene [PMID 20106945, 22316170, 27901495, 30157460]; bisphenol A [PMID 30903817]; cilastatin [PMID 9681765, 20435919, 30664745]; copper(II) sulfate [PMID 19549813]; cyclosporin A [PMID 20106945]; perfluorooctanoic acid [PMID 26879310]; propanal [PMID 26079696]; silicon dioxide [PMID 25895662, 34973136]; triclosan [PMID 30510588]; valproic acid [PMID 29154799].